PRC1
Organism: Homo sapiens

Complexes listed under this subunit:
1. HT_SC_Cluster247: HMGB3, PRC1, HMGB2 [Compleat]
2. PRC1 x2 [PDB; PDB:3nrx, PDB:7vbg, PDB:4l6y, PDB:4l3i]